Organism: Burkholderia
Source: RegPrecise 3
Regulator type: Transcription factor
Regulation mode: repressor
Genomes: Burkholderia mallei ATCC 23344 (5 genes); Burkholderia xenovorans LB400 (3 genes); Burkholderia vietnamiensis G4 (2 genes); Burkholderia pseudomallei K96243 (5 genes); Burkholderia cepacia AMMD (2 genes); Burkholderia phymatum STM815 (2 genes); Burkholderia sp. 383 (2 genes); Burkholderia glumae BGR1 (2 genes)
Most common sites: CCACTATACTTGGTGC, GTACTAGATATAGTGT, ATACAACATCTGGTAT, TCACCAGATTTTGTGC, CCACTATACTTTGGGC, GCACTACATATAGTGT

Regulated gene orthologs, most conserved first:
- nrdA (Ribonucleotide reductase of class Ia (aerobic), alpha subunit (EC 1.17.4.1)): 8 of 8 genomes (BMA2510, Bxe_A0521, Bcep1808_0570, BPSL2992, Bamb_0497, Bphy_2639, Bcep18194_A3679, bglu_1g04960)
- nrdB (Ribonucleotide reductase of class Ia (aerobic), beta subunit (EC 1.17.4.1)): 8 of 8 genomes (BMA2509, Bxe_A0523, Bcep1808_0571, BPSL2991, Bamb_0498, Bphy_2638, Bcep18194_A3680, bglu_1g04970)
- nrdG (Ribonucleotide reductase of class III (anaerobic), activating protein (EC 1.97.1.4)): 2 of 8 genomes (BMA0627, BPSL2358)
- nrdD (Ribonucleotide reductase of class III (anaerobic), large subunit (EC 1.17.4.2)): 1 of 8 genomes (BMA0629)

Regulog: NrdR - Burkholderia
Biological process: Deoxyribonucleotide biosynthesis
Effector: Deoxyribonucleotides
Regulator family: NrdR
